Semaglutide Increases Glycolysis Pathway Enzyme Expression
Proteomic Profiling of GLP-1-Mediated Cardioprotection in a Large Animal Model of Chronic Coronary Artery Disease. Clark Zheng, et al. Med Res Arch. 2025 Nov;13(11). PMC12916146, F4

This schematic depicts the cytosolic catabolism of glucose for cellular energy generation. Enzymes found to be significantly upregulated in treated animals are highlighted in red. 2.7.1.1: phosphofructokinase; 4.1.2.13: aldolase; 5.3.1.1: triose-phosphate isomerase; 1.2.1.12: glyceraldehyde-3-phosphate dehydrogenase; 2.7.2.3: phosphoglycerate kinase; 4.2.1.11: enolase, 2.7.1.40: pyruvate kinase; 1.1.1.1: NAD-dependent alcohol dehydrogenase; 1.2.1.3: NAD-dependent aldehyde dehydrogenase; 6.2.1.1: acetyl-CoA synthase
